Ortholog: 3-oxoacyl-[acyl-carrier protein] reductase
KEGG ortholog K00059
Symbol: fabG, OAR1
EC: 1.1.1.100

## Reactions catalysed
* (3R)-3-Hydroxyacyl-[acyl-carrier protein] + NADP+ <=> 3-Oxoacyl-[acyl-carrier protein] + NADPH + H+ (R02767)
* (3R)-3-Hydroxybutanoyl-[acyl-carrier protein] + NADP+ <=> Acetoacetyl-[acp] + NADPH + H+ (R04533)
* (3R)-3-Hydroxydecanoyl-[acyl-carrier protein] + NADP+ <=> 3-Oxodecanoyl-[acp] + NADPH (R04534)
* (3R)-3-Hydroxyoctanoyl-[acyl-carrier protein] + NADP+ <=> 3-Oxooctanoyl-[acp] + NADPH + H+ (R04536)
* (3R)-3-Hydroxypalmitoyl-[acyl-carrier protein] + NADP+ <=> 3-Oxohexadecanoyl-[acp] + NADPH + H+ (R04543)
* (3R)-3-Hydroxytetradecanoyl-[acyl-carrier protein] + NADP+ <=> 3-Oxotetradecanoyl-[acp] + NADPH + H+ (R04566)
* (3R)-3-Hydroxyhexanoyl-[acyl-carrier protein] + NADP+ <=> 3-Oxohexanoyl-[acp] + NADPH + H+ (R04953)
* (3R)-3-Hydroxydodecanoyl-[acyl-carrier protein] + NADP+ <=> 3-Oxododecanoyl-[acp] + NADPH + H+ (R04964)
* 3-Oxostearoyl-[acp] + NADPH + H+ <=> (3R)-3-Hydroxyoctadecanoyl-[acyl-carrier protein] + NADP+ (R07763)
* 3-Ketoglutaryl-[acp] methyl ester + NADPH + H+ <=> 3-Hydroxyglutaryl-[acp] methyl ester + NADP+ (R10116)
* 3-Ketopimeloyl-[acp] methyl ester + NADPH + H+ <=> 3-Hydroxypimeloyl-[acp] methyl ester + NADP+ (R10120)
* Malonyl-CoA + Acetyl-CoA <=> Dodecanoyl-[acyl-carrier protein] (R11671)

## Pathways
* Fatty acid biosynthesis (map00061)
* Prodigiosin biosynthesis (map00333)
* Biotin metabolism (map00780)
* Metabolic pathways (map01100)
* Biosynthesis of secondary metabolites (map01110)
* Fatty acid metabolism (map01212)
* Biosynthesis of cofactors (map01240)

## Modules
* Fatty acid biosynthesis, elongation (M00083)
* Pimeloyl-ACP biosynthesis, BioC-BioH pathway, malonyl-ACP => pimeloyl-ACP (M00572)
* Fatty acid biosynthesis in mitochondria, fungi (M00874)

## Functional classification
* KEGG Orthology (KO) > Brite Hierarchies > Protein families: metabolism > Lipid biosynthesis proteins
* Enzymes > 1. Oxidoreductases > 1.1  Acting on the CH-OH group of donors > 1.1.1  With NAD+ or NADP+ as acceptor > 1.1.1.100  3-oxoacyl-[acyl-carrier-protein] reductase
* Lipid biosynthesis proteins > Fatty acid synthase > Component type

## Genes in model organisms
* Saccharomyces cerevisiae (budding yeast): OAR1
* Arabidopsis thaliana (thale cress): AT1G24360, AT3G03980, AT3G04000, AT4G13180, AT5G18210
* Escherichia coli K-12 MG1655: fabG
* Bacillus subtilis subsp. subtilis 168: fabG
* Schizosaccharomyces pombe (fission yeast): oar2
* Oryza sativa japonica (Japanese rice): 4329424, 4334104, 4335609, 4340334, 4342507, 4343598, 4348791, 4351870, 9270991
* Mycobacterium tuberculosis H37Rv: fabG4, fabG2, Rv3559c
* Pseudomonas aeruginosa PAO1: PA0182, PA1470, fabG, PA4089, speA, PA4786, PA5524
* Synechocystis sp. PCC 6803: sll5079, fabG

## Cross-references
* COG: COG1028
* GO: 0004316

## References
* Toomey RE and Wakil SJ. Studies on the mechanism of fatty acid synthesis. XV. Preparation and general properties of beta-ketoacyl acyl carrier protein reductase from Escherichia coli. Biochim Biophys Acta 116:189-97 (1966) PMID:4381013
* Rawlings M and Cronan JE Jr. The gene encoding Escherichia coli acyl carrier protein lies within a cluster of fatty acid biosynthetic genes. J Biol Chem 267:5751-4 (1992) PMID:1556094
